Reaction: L-cystathionine (CHEBI:17482) + water (CHEBI:15377) => ammonia (CHEBI:16134) + L-homocysteine (CHEBI:17588) + pyruvic acid (CHEBI:32816)

Mechanism proposal 1 (rating 3 of 3): Transaldimation of the substrate, forming a Schiff base with the PLP cofactor follows from the deprotonation of C(alpha) by Tyr111. This external aldimine has the alpha-carboxylate and sulphur atom aligned for proton transfer from the alpha-carbon to the epsilon-N of Lys210. In C-S bond cleavage, Lys210 abstracts the alpha-C proton, forming a quinoid intermediate. The residue's positive charge attracts the anionic phosphate of the coenzyme, aligning Lys210 to donate a proton to the gamma sulphur. Elimination of homocysteine generates the PLP derivative of aminoacrylate, which having accepting a proton from Tyr111 is converted to iminopropionate. This product is hydrolysed to pyruvate and ammonia outside of the enzyme.
Step 1. 
References: (PMID:8831789); (PMID:21958132); (PMID:25354840); (PMID:27474741); (PMID:12715888); (PMID:20014435); (PMID:9376370); (PMID:17300162)

Catalytic residues:
- Tyr111 (Tyr111 in PDB 1cl1 chain A, CATH 3.40.640.10): electrostatic stabiliser, proton shuttle (general acid/base)
- Lys210 (Lys210 in PDB 1cl1 chain A, CATH 3.40.640.10), ptm, Llp: covalent catalysis, proton shuttle (general acid/base)
- Asp185 (Asp185 in PDB 1cl1 chain A, CATH 3.40.640.10): electrostatic stabiliser
- Arg58 (Arg58 in PDB 1cl1 chain A, CATH 3.40.640.10): increase nucleophilicity

The enzyme is cystathionine beta-lyase (EC 4.4.1.8), M-CSA entry 449. Reference protein: metC (P06721) of Escherichia coli (strain K12).
Cystathionine beta-lyase is a member of the gamma family of PLP dependent enzymes, and cleaves C(beta)-S bonds in a variety of substrates. The enzyme is important in plant and microbial biosynthesis of methionine, catalysing the cleavage of L-cystathionine to L-homocysteine, pyruvate and ammonia. The enzyme cleaves a carbon-sulfur bond, releasing L-homocysteine and an unstable enamine product that tautomerises to an imine form, which undergoes a hydrolytic deamination to form pyruvate and ammonia. The latter reaction can occur spontaneously. The enzyme from some sources also acts on L-cystine, forming pyruvate, ammonia and cysteine persulfide, and a number of related compounds.
